# Dihydropyrimidine dehydrogenase deficiency
KEGG disease H00193
Category: Inherited metabolic disorder

Dihydropyrimidine dehydrogenase enzyme deficiency is a pharmacogenetic syndrome leading to severe side-effects in patients receiving therapies containing the anticancer drug 5-fluorouracil.

[Genes]
- DPYD (dihydropyrimidine dehydrogenase)

[Pathways]
- Pyrimidine metabolism (hsa00240)
- Drug metabolism - other enzymes (hsa00983)

[Classification]
- Human diseases in ICD-11 classification > 05 Endocrine, nutritional or metabolic diseases > Metabolic disorders > Inborn errors of metabolism > 5C55  Inborn errors of purine, pyrimidine or nucleotide metabolism

[Cross-references]
- ICD-11: 5C55.1
- MeSH: D054067
- OMIM: 274270

[References]
- Ben Fredj R et al. Mutational spectrum of dihydropyrimidine dehydrogenase gene (DPYD) in the Tunisian population. C R Biol 330:764-9 (2007) doi:10.1016/j.crvi.2007.08.003
- Okamoto Y et al. SSCP screening of the dihydropyrimidine dehydrogenase gene polymorphisms of the Japanese population using a semi-automated electrophoresis unit. Biochem Genet 45:713-24 (2007) doi:10.1007/s10528-007-9109-7
